Pathway: L-isoleucine biosynthesis
Organism: Hyphomonas neptunium (strain ATCC 15444)

Class: Amino-acid biosynthesis

Sub-pathway: L-isoleucine from 2-oxobutanoate
Step 2 of 4: Ketol-acid reductoisomerase (NADP(+)), gene ilvC (HNE_0447), UniProt Q0C516, EC 1.1.1.86
  (2R)-2,3-dihydroxy-3-methylbutanoate + NADP(+) = (2S)-2-acetolactate + NADPH + H(+) [RHEA:22068]
  (2R,3R)-2,3-dihydroxy-3-methylpentanoate + NADP(+) = (S)-2-ethyl-2-hydroxy-3-oxobutanoate + NADPH + H(+) [RHEA:13493]
  Cofactors: Mg(2+)
  Evidence for the pathway: by sequence model
Step 3 of 4: Dihydroxy-acid dehydratase, gene ilvD (HNE_1411), UniProt Q0C2B5, EC 4.2.1.9
  (2R)-2,3-dihydroxy-3-methylbutanoate => 3-methyl-2-oxobutanoate + H2O [RHEA:24809]
  (2R,3R)-2,3-dihydroxy-3-methylpentanoate => (S)-3-methyl-2-oxopentanoate + H2O [RHEA:27694]
  Cofactors: [2Fe-2S] cluster, Mg(2+)
  Function: Functions in the biosynthesis of branched-chain amino acids. Catalyzes the dehydration of (2R,3R)-2,3-dihydroxy-3-methylpentanoate (2,3-dihydroxy-3-methylvalerate) into 2-oxo-3-methylpentanoate (2-oxo-3-methylvalerate) and of (2R)-2,3-dihydroxy-3-methylbutanoate (2,3-dihydroxyisovalerate) into 2-oxo-3-methylbutanoate (2-oxoisovalerate), the penultimate precursor to L-isoleucine and L-valine, respectively.
  Evidence for the pathway: by sequence model
